Intracellular Signalling Through Adenosine Receptor A2a and Adenosine (SMP0000320, PW000445)

Organism: Homo sapiens
Category: Protein Pathway / Kinase Signaling; Neurological Signaling; Gene Regulatory; Cellular Response

Reactions and transport:
1. Mitogen-activated protein kinase 8 (MAPK8) => Phosphate + Mitogen-activated protein kinase 8 (MAPK8); catalysed by Dual specificity mitogen-activated protein kinase kinase 7 (MAP2K7); EC 2.7.12.2; in Cytosol
2. Transcription factor AP-1 (JUN) => Phosphate + Transcription factor AP-1 (JUN); catalysed by Mitogen-activated protein kinase 8 (MAPK8); EC 2.7.11.24; in Nucleus
3. Cyclic AMP-dependent transcription factor ATF-2 (ATF2) => Phosphate + Cyclic AMP-dependent transcription factor ATF-2 (ATF2); catalysed by Mitogen-activated protein kinase 11 (MAPK11); EC 2.7.11.24; in Cytosol
4. Dual specificity mitogen-activated protein kinase kinase 6 (MAP2K6) => Phosphate + Dual specificity mitogen-activated protein kinase kinase 6 (MAP2K6); catalysed by Serine/threonine-protein kinase PAK 1 (PAK1), Cell division control protein 42 homolog (CDC42); EC 2.7.11.1; in Cytosol
5. Mitogen-activated protein kinase 11 (MAPK11) => Phosphate + Mitogen-activated protein kinase 11 (MAPK11); catalysed by Dual specificity mitogen-activated protein kinase kinase 6 (MAP2K6); EC 2.7.12.2; in Cytosol
6. Serine/threonine-protein kinase PAK 1 (PAK1) + Cell division control protein 42 homolog (CDC42) => Serine/threonine-protein kinase PAK 1 (PAK1) + Cell division control protein 42 homolog (CDC42) (the change is not specified); in Cytosol
7. Protein kinase C zeta type (PRKCZ) + Partitioning defective 6 homolog alpha (PARD6A) + Cell division control protein 42 homolog (CDC42) => Protein kinase C zeta type (PRKCZ) + Partitioning defective 6 homolog alpha (PARD6A) + Cell division control protein 42 homolog (CDC42) (the change is not specified); in Cytosol
8. Mitogen-activated protein kinase kinase kinase 4 (MAP3K4) + Cell division control protein 42 homolog (CDC42) => Mitogen-activated protein kinase kinase kinase 4 (MAP3K4) + Cell division control protein 42 homolog (CDC42) (the change is not specified); spontaneous; in Cytosol
9. Cell division control protein 42 homolog (CDC42) + Guanosine triphosphate => Guanosine diphosphate + Cell division control protein 42 homolog (CDC42); catalysed by Rho guanine nucleotide exchange factor 7 (ARHGEF7); in Cytosol
10. Cyclic AMP-responsive element-binding protein 1 (CREB1) => Phosphate + Cyclic AMP-responsive element-binding protein 1 (CREB1); catalysed by cAMP-dependent protein kinase catalytic subunit beta (PRKACB); EC 2.7.11.11; in Cytosol
11. Ribosomal protein S6 kinase alpha-1 (RPS6KA1) => Phosphate + Ribosomal protein S6 kinase alpha-1 (RPS6KA1); catalysed by Cell division control protein 42 homolog (CDC42), Partitioning defective 6 homolog alpha (PARD6A), Protein kinase C zeta type (PRKCZ); EC 2.7.11.13; in Cytosol
12. Bcl2-associated agonist of cell death (BAD) => Phosphate + Bcl2-associated agonist of cell death (BAD); catalysed by Ribosomal protein S6 kinase alpha-1 (RPS6KA1); EC 2.7.11.1; in Cytosol
13. Nuclear factor NF-kappa-B p105 subunit (NFKB1) + Nuclear factor NF-kappa-B p100 subunit (NFKB2) + NF-kappa-B inhibitor alpha (NFKBIA) => Nuclear factor NF-kappa-B p105 subunit (NFKB1) + Nuclear factor NF-kappa-B p100 subunit (NFKB2) + NF-kappa-B inhibitor alpha (NFKBIA) (the change is not specified); spontaneous; in Cytosol
14. NF-kappa-B inhibitor alpha (NFKBIA) => Phosphate + NF-kappa-B inhibitor alpha (NFKBIA); catalysed by Inhibitor of nuclear factor kappa-B kinase subunit beta (IKBKB), Inhibitor of nuclear factor kappa-B kinase subunit alpha (CHUK); EC 2.7.11.10; in Cytosol
15. Transport: Nuclear factor NF-kappa-B p105 subunit (NFKB1) [Cytosol] + Nuclear factor NF-kappa-B p100 subunit (NFKB2) [Cytosol] => Nuclear factor NF-kappa-B p105 subunit (NFKB1) [Nucleus] + Nuclear factor NF-kappa-B p100 subunit (NFKB2) [Nucleus]
16. Inhibitor of nuclear factor kappa-B kinase subunit beta (IKBKB) + Inhibitor of nuclear factor kappa-B kinase subunit alpha (CHUK) => Inhibitor of nuclear factor kappa-B kinase subunit beta (IKBKB) + Phosphate + Inhibitor of nuclear factor kappa-B kinase subunit alpha (CHUK); catalysed by RAC-alpha serine/threonine-protein kinase (AKT1); EC 2.7.11.1; in Cell Membrane
17. Mitogen-activated protein kinase 1 (MAPK1) => Phosphate + Mitogen-activated protein kinase 1 (MAPK1); catalysed by Dual specificity mitogen-activated protein kinase kinase 2 (MAP2K2); EC 2.7.12.2; in Cytosol
18. Serine/threonine-protein kinase B-raf (BRAF) => Serine/threonine-protein kinase B-raf (BRAF) (the change is not specified); in Cytosol
19. Dual specificity mitogen-activated protein kinase kinase 2 (MAP2K2) => Phosphate + Dual specificity mitogen-activated protein kinase kinase 2 (MAP2K2); catalysed by Ras-related protein Rap-1A (RAP1A), Serine/threonine-protein kinase B-raf (BRAF); in Cytosol
20. Dual specificity mitogen-activated protein kinase kinase 7 (MAP2K7) => Phosphate + Dual specificity mitogen-activated protein kinase kinase 7 (MAP2K7); catalysed by Mitogen-activated protein kinase kinase kinase 1 (MAP3K1); EC 2.7.11.25; in Cytosol
21. Mitogen-activated protein kinase kinase kinase 1 (MAP3K1) => Phosphate + Mitogen-activated protein kinase kinase kinase 1 (MAP3K1); catalysed by Cell division control protein 42 homolog (CDC42), Mitogen-activated protein kinase kinase kinase 4 (MAP3K4); EC 2.7.11.25; in Cytosol
22. Rho guanine nucleotide exchange factor 7 (ARHGEF7) => Rho guanine nucleotide exchange factor 7 (ARHGEF7) (the change is not specified); catalysed by cAMP-dependent protein kinase catalytic subunit beta (PRKACB); EC 2.7.11.11; in Cell Membrane
23. Phosphatidylinositol-4,5-bisphosphate 3-kinase catalytic subunit alpha isoform (PIK3CA) + GTPase HRas (HRAS) => Phosphatidylinositol-4,5-bisphosphate 3-kinase catalytic subunit alpha isoform (PIK3CA) + GTPase HRas (HRAS) (the change is not specified); in Cell Membrane
24. GTPase HRas (HRAS) + Guanosine triphosphate => Guanosine diphosphate + GTPase HRas (HRAS); catalysed by Rap guanine nucleotide exchange factor 2 (RAPGEF2); in Cell Membrane
25. ETS domain-containing protein Elk-1 (ELK1) => ETS domain-containing protein Elk-1 (ELK1) + Phosphate; catalysed by Mitogen-activated protein kinase 1 (MAPK1); EC 2.7.11.24; in Nucleus
26. Transport: Adenosine [Extracellular Space] => Adenosine [Cytosol]; transporter: Adenosine receptor A2a (ADORA2A)
27. Adenosine receptor A2a (ADORA2A) + Guanosine triphosphate => Guanine nucleotide-binding protein gamma-beta (GNB1, GNGT1) + Guanosine diphosphate + Guanine nucleotide-binding protein G(s) subunit alpha isoforms short (GNAS) + Adenosine receptor A2a (ADORA2A); catalysed by Guanine nucleotide-binding protein alpha-beta-gamma (GNAS, GNB1, GNGT1); in Cytosol
28. PIP2(16:0/16:0) => PIP3(16:0/16:0); catalysed by GTPase HRas (HRAS), Phosphatidylinositol-4,5-bisphosphate 3-kinase catalytic subunit alpha isoform (PIK3CA); in Cell Membrane
29. PIP3(16:0/16:0) => PIP3(16:0/16:0) (the change is not specified); in Cytosol
30. RAC-alpha serine/threonine-protein kinase (AKT1) + PIP3(16:0/16:0) => Phosphate + RAC-alpha serine/threonine-protein kinase (AKT1) + PIP3(16:0/16:0); catalysed by 3-phosphoinositide-dependent protein kinase 1 (PDPK1); EC 2.7.11.1; in Cell Membrane
31. PIP3(16:0/16:0) + 3-phosphoinositide-dependent protein kinase 1 (PDPK1) => PIP3(16:0/16:0) + 3-phosphoinositide-dependent protein kinase 1 (PDPK1) (the change is not specified)
32. RAC-alpha serine/threonine-protein kinase (AKT1) + PIP3(16:0/16:0) => RAC-alpha serine/threonine-protein kinase (AKT1) + PIP3(16:0/16:0) (the change is not specified); spontaneous; in Cell Membrane
33. Adenosine triphosphate => Pyrophosphate + cAMP; in Cytosol
34. Ras-related protein Rap-1A (RAP1A) + Rap guanine nucleotide exchange factor 3 (RAPGEF3) + cAMP + Guanosine triphosphate => Guanosine diphosphate + Ras-related protein Rap-1A (RAP1A); catalysed by Rap guanine nucleotide exchange factor 3 (RAPGEF3); in Cytosol
35. Rap guanine nucleotide exchange factor 2 (RAPGEF2) + cAMP => Rap guanine nucleotide exchange factor 2 (RAPGEF2); spontaneous; in Cytosol
36. cAMP => cAMP-dependent protein kinase catalytic subunit beta (PRKACB) + cAMP; catalysed by cAMP-dependent protein kinase catalytic subunit beta (PRKACB); EC 2.7.11.11; in Cytosol

Linked pathways:
Regulation of glutamate and Dopamine release in the brain via cAMP; Coronary Artery Vasodilation in the heart via cAMP; Apoptosis via Bcl2-associated agonist of cell death

Proteins:
Rap guanine nucleotide exchange factor 3 (RAPGEF3, O95398); Rho guanine nucleotide exchange factor 7 (ARHGEF7, Q14155); Cyclic AMP-responsive element-binding protein 1 (CREB1, P16220); Nuclear factor NF-kappa-B p105 subunit (NFKB1, P19838); GTPase HRas (HRAS, P01112); Ras-related protein Rap-1A (RAP1A, P62834); Cell division control protein 42 homolog (CDC42, P60953); Guanine nucleotide-binding protein G(s) subunit alpha isoforms short (GNAS, P63092); Inhibitor of nuclear factor kappa-B kinase subunit alpha (CHUK, O15111); Adenosine receptor A2a (ADORA2A, P29274); Serine/threonine-protein kinase PAK 1 (PAK1, Q13153); Partitioning defective 6 homolog alpha (PARD6A, Q9NPB6); Mitogen-activated protein kinase 8 (MAPK8, P45983); Transcription factor AP-1 (JUN, P05412); Gβ (GNB1, P62873); Dual specificity mitogen-activated protein kinase kinase 7 (MAP2K7, O14733); cAMP-dependent protein kinase catalytic subunit beta (PRKACB, P22694); Guanine nucleotide-binding protein G(T) subunit gamma-T1 (GNGT1, P63211); 3-phosphoinositide-dependent protein kinase 1 (PDPK1, O15530); Ribosomal protein S6 kinase alpha-1 (RPS6KA1, Q15418); Mitogen-activated protein kinase kinase kinase 4 (MAP3K4, Q9Y6R4); Inhibitor of nuclear factor kappa-B kinase subunit beta (IKBKB, O14920); Mitogen-activated protein kinase 1 (MAPK1, P28482); Mitogen-activated protein kinase 11 (MAPK11, Q15759); Dual specificity mitogen-activated protein kinase kinase 2 (MAP2K2, P36507); Cyclic AMP-dependent transcription factor ATF-2 (ATF2, P15336); Phosphatidylinositol-4,5-bisphosphate 3-kinase catalytic subunit alpha isoform (PIK3CA, P42336); Protein kinase C zeta type (PRKCZ, Q05513); Serine/threonine-protein kinase B-raf (BRAF, P15056); RAC-alpha serine/threonine-protein kinase (AKT1, P31749); Rap guanine nucleotide exchange factor 2 (RAPGEF2, Q9Y4G8); Nuclear factor NF-kappa-B p100 subunit (NFKB2, Q00653); Bcl2-associated agonist of cell death (BAD, Q92934); NF-kappa-B inhibitor alpha (NFKBIA, P25963); ETS domain-containing protein Elk-1 (ELK1, P19419); Dual specificity mitogen-activated protein kinase kinase 6 (MAP2K6, P52564); Mitogen-activated protein kinase kinase kinase 1 (MAP3K1, Q13233)

Metabolites:
Adenosine; Adenosine triphosphate; Guanosine diphosphate; Guanosine triphosphate; PIP2(16:0/16:0); PIP3(16:0/16:0); Phosphate; Pyrophosphate; cAMP

Summary:
A member of the G-coupled protein receptor family, the adenosine A2A receptor regulates blood flow to myocardial tissues through the action of vasodilating the coronary arteries, which can potentially lead to hypotension. The adenosine receptor A2a activates G(s) proteins which lead to the activation of adenylyl cyclase which produces the secondary messenger cAMP. cAMP activates PKA (protein kinase A) which phosphorylates downstream effectors that lead to a specific cellular response. This occurs through activation of the MAPK/ERK signaling cascade. The A2A receptor has also been demonstrated to play a role in dopamine and glutamate release in the CNS.

References:
PMID 17169272, PMID 16518376, PMID 27047374, PMID 8670304, PMID 1331670, PMID 15461802, PMID 10819326, PMID 10931946, PMID 11714923, PMID 27108799, PMID 3095147, PMID 16710414, PMID 3093273